MNXR111714: R08136

Reaction: 3-dehydro-2,22,25-deoxyecdysone = 3-dehydro-2,22-dideoxyecdysone
Not balanced or not checked.
EC numbers: 1.14.-.-

The same reaction in each source database:
- KEGG R08136: 14alpha-Hydroxy-5beta-cholest-7-ene-3,6-dione <=> 2,22-Dideoxy-3-dehydroecdysone
- ModelSEED rxn11522 (R08136): Diketol = 2,22-Dideoxy-3-dehydroecdysone
